Reaction: alpha-D-Mannose 1-phosphate + N,N'-Diacetylchitobiose <-> Phosphate + beta-1,4-D-Mannopyranosyl-beta-1,4-N-acetyl-D-glucosaminyl-beta-1,4-N-acetyl-D-glucosamine (SABIO-RK)
MetaNetX Reaction: MNXR119775
MetaCyc Reaction: RXN-16018

Bacteroides thetaiotaomicron: 1,4-?-mannosyl-N-acetylglucosamine phosphorylase (EC 2.4.1.320), BT_1033 (Q8A8Y4). Source: Discovery of beta-1,4-D-mannosyl-N-acetyl-D-glucosamine phosphorylase involved in the metabolism of N-glycans (PMID 23943617).
  - alpha-D-Mannose 1-phosphate + N,N'-Diacetylchitobiose => beta-1,4-D-Mannopyranosyl-beta-1,4-N-acetyl-D-glucosaminyl-beta-1,4-N-acetyl-D-glucosamine + Phosphate; rate law Michaelis-Menten; recombinant; pH 5.5, 30 °C; Km(N,N'-Diacetylchitobiose) 0.027 ± 0.0019 M, kcat/Km(N,N'-Diacetylchitobiose) 800 M^-1 s^-1, concentration(unknown compound) 4.2e-08 M, concentration(N,N'-Diacetylchitobiose) 0.001 to 0.06 M, kcat 22 ± 0.77 s^-1, concentration(alpha-D-Mannose 1-phosphate) 0.01 M
  - beta-1,4-D-Mannopyranosyl-beta-1,4-N-acetyl-D-glucosaminyl-beta-1,4-N-acetyl-D-glucosamine + Phosphate => N,N'-Diacetylchitobiose + alpha-D-Mannose 1-phosphate